Participants:
- a menaquinol: POLYMER:9539; formula C11H10O2(C5H8)n, charge (0)(0)n; polymer of CHEBI:18151
- nitrate: CHEBI:17632; formula NO3, charge -1; SMILES O=[N+]([O-])[O-]
- 2 x H(+) [hydron] (inside): CHEBI:15378; formula H, charge 1; SMILES [H+]
- a menaquinone: POLYMER:9537; formula C11H8O2(C5H8)n, charge (0)(0)n; polymer of CHEBI:16374
- nitrite: CHEBI:16301; formula NO2, charge -1; SMILES O=N[O-]
- H2O [water]: CHEBI:15377; formula H2O, charge 0; SMILES O
- 2 x H(+) [hydron] (outside): CHEBI:15378; formula H, charge 1; SMILES [H+]
Status: approved, transport across a membrane, chemically balanced.

Literature: PMID:11884747

These participants make up RHEA:29135: a menaquinol + nitrate + 2 H(+)(in) = a menaquinone + nitrite + H2O + 2 H(+)(out)
Cross-references: EcoCyc RXN0-3501; MetaCyc RXN0-3501
